Category: ALBINISM, OCULAR, WITH SENSORINEURAL DEAFNESS (disorder)
Organism: Homo sapiens
Source: DisGeNet, disease

Members (2):
1. MITF, TYR